6-trans-Leukotriene B4
Organism: Mus musculus

Receptors in cell-cell communication lists:
Gpr17 (Uracil nucleotide/cysteinyl leukotriene receptor): listed by MEBOCOST; metabolite receptor
Ltb4r1: listed by MEBOCOST; metabolite receptor
Ltb4r2 (Leukotriene B4 receptor 2): listed by MEBOCOST; metabolite receptor